Signed pathway graph from Reactome. Organism: Homo sapiens.

ATP activates or gives rise to (+) ADP; PIP3
PIP2 activates or gives rise to (+) ADP; PIP3
G-protein beta-gamma:PI3K gamma is a complex of PI3K gamma, G-protein beta-gamma complex
G-protein beta-gamma:PI3K gamma activates or gives rise to (+) PIP3
PIP3:PDK1:AKT is a complex of PIP3, PDPK1, AKT1
PIP3:RhoA is a complex of PIP3, RHOA

Genes (4): AKT1, PDK1, PDPK1, RHOA

Pathway: G beta:gamma signalling through PI3Kgamma